Organism: Homo sapiens
Category: Metabolite Pathway / Metabolic

Reactions and transport
1. Ethanolamine + Adenosine triphosphate => Adenosine diphosphate + Hydrogen Ion + O-Phosphoethanolamine; enzyme: Choline kinase alpha (CHKA); EC 2.7.1.82
2. Cytidine triphosphate + O-Phosphoethanolamine => CDP-Ethanolamine + Pyrophosphate; enzyme: Ethanolamine-phosphate cytidylyltransferase (PCYT2); EC 2.7.7.14
3. CDP-Ethanolamine + DG(11M5/13M5/0:0) => Cytidine monophosphate + PE(11M5/13M5); enzyme: Choline/ethanolaminephosphotransferase 1 (CEPT1)
4. PE(11M5/13M5) + S-Adenosylmethionine => S-Adenosylhomocysteine + PE-NMe(11M5/13M5); enzyme: Phosphatidylethanolamine N-methyltransferase (PEMT)
5. PE-NMe(11M5/13M5) + S-Adenosylmethionine => S-Adenosylhomocysteine + PE-NMe2(11M5/13M5); enzyme: Phosphatidylethanolamine N-methyltransferase (PEMT); EC 2.1.1.71
6. PE-NMe2(11M5/13M5) + S-Adenosylmethionine => PC(11M5/13M5) + S-Adenosylhomocysteine; enzyme: Phosphatidylethanolamine N-methyltransferase (PEMT); EC 2.1.1.71
7. Choline + Adenosine triphosphate => Adenosine diphosphate + Phosphorylcholine; enzyme: Choline kinase alpha (CHKA)
8. Cytidine triphosphate + Phosphorylcholine => CDP-Choline + Pyrophosphate; enzyme: Choline-phosphate cytidylyltransferase A (PCYT1A); EC 2.7.7.15
9. CDP-Choline + DG(11M5/13M5/0:0) => Cytidine monophosphate + PC(11M5/13M5) + Hydrogen Ion; enzyme: Choline/ethanolaminephosphotransferase 1 (CEPT1)
10. PS(11M5/13M5) => PE(11M5/13M5) + Carbon dioxide; enzyme: Phosphatidylserine decarboxylase proenzyme (PISD)

Proteins
Phosphatidylethanolamine N-methyltransferase (PEMT, Q9UBM1); Phosphatidylserine decarboxylase proenzyme (PISD, Q9UG56); Ethanolamine-phosphate cytidylyltransferase (PCYT2, Q99447); Choline/ethanolaminephosphotransferase 1 (CEPT1, Q9Y6K0); Choline kinase alpha (CHKA, P35790); Choline-phosphate cytidylyltransferase A (PCYT1A, P49585)

Metabolites
Adenosine diphosphate; Adenosine triphosphate; CDP-Choline; CDP-Ethanolamine; Carbon dioxide; Choline; Cytidine monophosphate; Cytidine triphosphate; DG(11M5/13M5/0:0); Ethanolamine; Hydrogen Ion; O-Phosphoethanolamine; PC(11M5/13M5); PE(11M5/13M5); PE-NMe(11M5/13M5); PE-NMe2(11M5/13M5); PS(11M5/13M5); Phosphorylcholine; Pyrophosphate; S-Adenosylhomocysteine; S-Adenosylmethionine

Summary
Phosphatidylcholines (PC) are a class of phospholipids that incorporate a phosphocholine headgroup into a diacylglycerol backbone. They are the most abundant phospholipid in eukaryotic cell membranes and has both structural and signalling roles. In eukaryotes, there exist two phosphatidylcholine biosynthesis pathways: the Kennedy pathway and the methylation pathway. The Kennedy pathway begins with the direct phosphorylation of free choline into phosphocholine followed by conversion into CDP-choline and subsequently phosphatidylcholine. It is the major synthesis route in animals. The methylation pathway involves the 3 successive methylations of phosphatidylethanolamine to form phosphatidylcholine. The first reaction of the Kennedy pathway involves the cytosol-localized enzyme choline/ethanolamine kinase catalyzing the conversion of choline into phosphocholine. Second, choline-phosphate cytidylyltransferase, localized to the endoplasmic reticulum membrane, catalyzes the conversion of phosphocholine to CDP-choline. Last, choline/ethanolaminephosphotransferase catalyzes phosphatidylcholine biosynthesis from CDP-choline. It requires either magnesium or manganese ions as cofactors. A parallel Kennedy pathway forms phosphatidylethanolamine from ethanolamine - the only difference being a different enzyme, ethanolamine-phosphate cytidylyltransferase, catalyzing the second step. Phosphatidylethanolamine is also synthesized from phosphatidylserine in the mitochondrial membrane by phosphatidylserine decarboxylase. Phosphatidylethanolamine funnels into the methylation pathway in which phosphatidylethanolamine N-methyltransferase (PEMT) then catalyzes three sequential N-methylation steps to convert phosphatidylethanolamine to phosphatidylcholine. PEMT uses S-adenosyl-L-methionine as a methyl donor.

References
PMID 19915674, PMID 22791820, PMID 10893425, PMID 24387990, PMID 24387991, PMID 7918629, PMID 9083101, PMID 14702039

Pathway: Phosphatidylcholine Biosynthesis PC(11M5/13M5) (SMP0030302, PW031184)